4-N-(N-Acetyl-D-glucosaminyl)-protein (cpd12531) in ModelSEED biochemistry

formula C13H20N4O8R2, charge 0, mass 0.0; SMILES *NC(=O)[C@H](CC(=O)N[C@@H]1O[C@H](CO)[C@@H](O)[C@H](O)[C@H]1NC(C)=O)NC(*)=O

Synonyms: Peptide-N4-(N-acetyl-beta-glucosaminyl)asparagine

KEGG C04375

Formed in:
- UDP-N-acetylglucosamine + Protein <=> UDP + 4-N-(N-Acetyl-D-glucosaminyl)-protein (rxn05837, EC 2.4.1.94)
- UDP-N-acetylglucosamine + Protein asparagine <=> UDP + H+ + 4-N-(N-Acetyl-D-glucosaminyl)-protein (rxn14380, EC 2.4.1.94)
Consumed in:
- H2O + 4-N-(N-Acetyl-D-glucosaminyl)-protein <=> H+ + N-Acetyl-beta-D-glucosaminylamine + Peptide L-aspartate (rxn14348, EC 3.5.1.52)
- H2O + 4-N-(N-Acetyl-D-glucosaminyl)-protein <=> ADP + N-Acetyl-beta-D-glucosaminylamine + Peptide L-aspartate (rxn31733, EC 3.5.1.52)